MNXR162364: Metabolism (Formation/Degradation) of ProTrpThr

Reaction: L-proline (MNXM114) + L-threonine (MNXM142) + L-tryptophan (MNXM741553) = Pro-Trp-Thr (MNXM744863) + 2 H2O (WATER)
Mass and charge balanced.
Compounds:
- L-proline (MNXM114; chebi:60039), C5H9NO2, charge 0, SMILES O=C([O-])[C@@H]1CCC[NH2+]1
- L-threonine (MNXM142; chebi:57926), C4H9NO3, charge 0, SMILES C[C@@H](O)[C@H]([NH3+])C(=O)[O-]
- L-tryptophan (MNXM741553; chebi:57912), C11H12N2O2, charge 0, SMILES [NH3+][C@@H](CC1=CNC2=C1C=CC=C2)C(=O)[O-]
- Pro-Trp-Thr (MNXM744863; chebi:162729), C20H26N4O5, charge 0, SMILES C[C@@H](O)[C@H](NC(=O)[C@H](CC1=CNC2=C1C=CC=C2)NC(=O)[C@@H]1CCCN1)C(=O)O
- H2O (WATER; mnx:WATER), H2O, charge 0, SMILES [H]O[H]

The same reaction in each source database:
- BiGG PROTRPTHRr (Metabolism (Formation/Degradation) of ProTrpThr): L-Proline + L-Threonine + L-Tryptophan = 2 H2O H2O + Prolyl-Tryptophanyl-Threonine
- VMH PROTRPTHRr: 2 Water + Prolyl-Tryptophanyl-Threonine => L-threonine + L-tryptophan + L-proline
